FAM120B (family with sequence similarity 120B)
Signalling relations curated in SPIKE. Organism: Homo sapiens.

- Interacts with: TRAF2 (IP) [PMID 16189514, 16713569]; KCNIP4 (Y2H) [PMID 17145710, 17353931]; PPARG [PMID 17595322]